RHEA:18633: carbamoyl-phosphate synthase (glutamine-hydrolyzing) (part 1 of 2)

Enzyme classification: EC 6.3.5.5, carbamoyl-phosphate synthase (glutamine-hydrolyzing)
Equation: hydrogencarbonate + L-glutamine + 2 ATP + H2O = carbamoyl phosphate + L-glutamate + 2 ADP + phosphate + 2 H(+)
Left side:
- hydrogencarbonate: CHEBI:17544; formula CHO3, charge -1; SMILES O=C([O-])O
- L-glutamine [L-glutamine zwitterion]: CHEBI:58359; formula C5H10N2O3, charge 0; SMILES NC(=O)CC[C@H]([NH3+])C(=O)[O-]
- H2O [water]: CHEBI:15377; formula H2O, charge 0; SMILES O
- 2 x ATP [ATP(4−)]: CHEBI:30616; formula C10H12N5O13P3, charge -4; SMILES Nc1ncnc2c1ncn2[C@@H]1O[C@H](COP(=O)([O-])OP(=O)([O-])OP(=O)([O-])[O-])[C@@H](O)[C@H]1O
Right side:
- carbamoyl phosphate [carbamoyl phosphate(2−)]: CHEBI:58228; formula CH2NO5P, charge -2; SMILES NC(=O)OP(=O)([O-])[O-]
- L-glutamate [L-glutamate(1−)]: CHEBI:29985; formula C5H8NO4, charge -1; SMILES [NH3+][C@@H](CCC(=O)[O-])C(=O)[O-]
- phosphate [hydrogenphosphate]: CHEBI:43474; formula HO4P, charge -2; SMILES O=P([O-])([O-])O
- 2 x ADP [ADP(3−)]: CHEBI:456216; formula C10H12N5O10P2, charge -3; SMILES Nc1ncnc2c1ncn2[C@@H]1O[C@H](COP(=O)([O-])OP(=O)([O-])[O-])[C@@H](O)[C@H]1O
- 2 x H(+) [hydron]: CHEBI:15378; formula H, charge 1; SMILES [H+]
Reaction SMILES (left to right): O=C([O-])O.NC(=O)CC[C@H]([NH3+])C(=O)[O-].NC1=NC=NC2=C1N=CN2[C@@H]1O[C@H](COP(=O)([O-])OP(=O)([O-])OP(=O)([O-])[O-])[C@@H](O)[C@H]1O.NC1=NC=NC2=C1N=CN2[C@@H]1O[C@H](COP(=O)([O-])OP(=O)([O-])OP(=O)([O-])[O-])[C@@H](O)[C@H]1O.[H]O[H]>>NC(=O)OP(=O)([O-])[O-].[NH3+][C@@H](CCC(=O)[O-])C(=O)[O-].NC1=NC=NC2=C1N=CN2[C@@H]1O[C@H](COP(=O)([O-])OP(=O)([O-])[O-])[C@@H](O)[C@H]1O.NC1=NC=NC2=C1N=CN2[C@@H]1O[C@H](COP(=O)([O-])OP(=O)([O-])[O-])[C@@H](O)[C@H]1O.O=P([O-])([O-])O.[H+].[H+]
Status: approved, chemically balanced.
Gene Ontology function: GO:0004088 carbamoyl-phosphate synthase (glutamine-hydrolyzing) activity
Cross-references: EcoCyc CARBPSYN-RXN; MetaCyc CARBPSYN-RXN; Reactome R-HSA-73577.6; KEGG R00575
Comment: Multi-step reaction: RHEA:15889 + RHEA:46744 + RHEA:46748 + RHEA:30755

Enzymes curated in Swiss-Prot (465 proteins, 332 organisms):
- Drosophila melanogaster (Fruit fly): r, Multifunctional protein r (P05990; experimental; PMID:10080891)
- Escherichia coli (strain K12): carB, Carbamoyl phosphate synthase large chain (P00968; experimental; PMID:4944634); carA, Carbamoyl phosphate synthase small chain (P0A6F1; experimental; PMID:4944634)
- Geobacillus stearothermophilus (Bacillus stearothermophilus): pyrAB, Carbamoyl phosphate synthase pyrimidine-specific large chain (O50302; by sequence model); carA, Carbamoyl phosphate synthase arginine-specific small chain (P54324; experimental; PMID:9370352); carB, Carbamoyl phosphate synthase arginine-specific large chain (Q9ZB63; by sequence model)
- Homo sapiens (Human): CAD, Multifunctional protein CAD (P27708; experimental; PMID:24332717)
- Mesocricetus auratus (Golden hamster): CAD, Multifunctional protein CAD (P08955; experimental; PMID:9218000)
- Neurospora crassa (strain ATCC 24698 / 74-OR23-1A / CBS 708.71 / DSM 1257 / FGSC 987): arg-2, Carbamoyl phosphate synthase arginine-specific small chain (P22572; experimental; PMID:6243618); pyr-3, Multifunctional protein pyr-3 (Q7S8A6; experimental; PMID:189179, PMID:5432004, PMID:5472708); arg-3, Carbamoyl phosphate synthase arginine-specific large chain, mitochondrial (Q7SH52; experimental; PMID:6243618)
- Saccharomyces cerevisiae (strain ATCC 204508 / S288c) (Baker's yeast): CPA2, Carbamoyl phosphate synthase arginine-specific large chain (P03965; experimental; PMID:206535, PMID:206652, PMID:5856369); CPA1, Carbamoyl phosphate synthase arginine-specific small chain (P07258; experimental; PMID:206535, PMID:206652, PMID:5856369); URA2, Multifunctional protein URA2 (P07259; experimental; PMID:182284, PMID:237624, PMID:5552824, PMID:5856369)
- Acidobacterium capsulatum (strain ATCC 51196 / DSM 11244 / BCRC 80197 / JCM 7670 / NBRC 15755 / NCIMB 13165 / 161): carB, Carbamoyl phosphate synthase large chain (C1F1S6; by sequence model)
- Acinetobacter baylyi (strain ATCC 33305 / BD413 / ADP1): carA, Carbamoyl phosphate synthase small chain (Q6F8M7; by sequence model)
- Agathobacter rectalis (strain ATCC 33656 / DSM 3377 / JCM 17463 / KCTC 5835 / VPI 0990) (Eubacterium rectale): carB, Carbamoyl phosphate synthase large chain (C4ZEK2; by sequence model)
- Agrobacterium fabrum (strain C58 / ATCC 33970) (Agrobacterium tumefaciens (strain C58)): carB, Carbamoyl phosphate synthase large chain (Q8UDE9; by sequence model); carA, Carbamoyl phosphate synthase small chain (Q8UDF7; by sequence model)
- Akkermansia muciniphila (strain ATCC BAA-835 / DSM 22959 / JCM 33894 / BCRC 81048 / CCUG 64013 / CIP 107961 / Muc): carA, Carbamoyl phosphate synthase small chain (B2URJ0; by sequence model)
- Aquifex aeolicus (strain VF5): carA, Carbamoyl phosphate synthase small chain (O66727; by sequence model); carB2, Carbamoyl phosphate synthase large chain, C-terminal section (O67233; by similarity); carB1, Carbamoyl phosphate synthase large chain, N-terminal section (O67869; by similarity)
- Arabidopsis thaliana (Mouse-ear cress): CARB, Carbamoyl phosphate synthase arginine-specific large chain, chloroplastic (Q42601; physiological direction right-to-left; curator inference; PMID:21265888); CARA, Carbamoyl phosphate synthase small chain, chloroplastic (Q9LVW7; physiological direction right-to-left; curator inference; PMID:21265888)
- Archaeoglobus fulgidus (strain ATCC 49558 / DSM 4304 / JCM 9628 / NBRC 100126 / VC-16): carB, Carbamoyl phosphate synthase large chain (O28994; by sequence model); carA, Carbamoyl phosphate synthase small chain (O28995; by sequence model)
- Arthrobacter sp. (strain FB24): carB, Carbamoyl phosphate synthase large chain (A0JX72; by sequence model)
- Aspergillus clavatus (strain ATCC 1007 / CBS 513.65 / DSM 816 / NCTC 3887 / NRRL 1 / QM 1276 / 107): cpa1, Carbamoyl phosphate synthase arginine-specific small chain (A1CA18; by similarity)
- Aspergillus fischeri (strain ATCC 1020 / DSM 3700 / CBS 544.65 / FGSC A1164 / JCM 1740 / NRRL 181 / WB 181) (Neosartorya fischeri): cpa1, Carbamoyl phosphate synthase arginine-specific small chain (A1CZ92; by similarity)
- Aspergillus fumigatus (strain ATCC MYA-4609 / CBS 101355 / FGSC A1100 / Af293) (Neosartorya fumigata): cpa1, Carbamoyl phosphate synthase arginine-specific small chain (Q4WU09; by similarity)
- Aspergillus nidulans (strain FGSC A4 / ATCC 38163 / CBS 112.46 / NRRL 194 / M139) (Emericella nidulans): pyrABCN, Multifunctional protein pyrABCN (O93937; by similarity); cpa-1, Carbamoyl phosphate synthase arginine-specific small chain (Q5BB37; by similarity)
- Aspergillus niger (strain ATCC MYA-4892 / CBS 513.88 / FGSC A1513): cpa1, Carbamoyl phosphate synthase arginine-specific small chain (A2R9B9; by similarity)
- Aspergillus oryzae (strain ATCC 42149 / RIB 40) (Yellow koji mold): cpa1, Carbamoyl phosphate synthase arginine-specific small chain (Q2U913; by similarity)
- Bacillus anthracis: carA, Carbamoyl phosphate synthase small chain (Q81WF1; by sequence model); carB, Carbamoyl phosphate synthase large chain (Q81WF2; by sequence model)
- Bacillus anthracis (strain A0248): carB, Carbamoyl phosphate synthase large chain (C3P656; by sequence model)
- Bacillus anthracis (strain CDC 684 / NRRL 3495): carB, Carbamoyl phosphate synthase large chain (C3L740; by sequence model)
- Bacillus caldolyticus: carB, Carbamoyl phosphate synthase large chain (P46537; by sequence model); carA, Carbamoyl phosphate synthase small chain (P52557; by sequence model)
- Bacillus cereus (strain 03BB102): carB, Carbamoyl phosphate synthase large chain (C1EPQ0; by sequence model)
- Bacillus cereus (strain AH187): carB, Carbamoyl phosphate synthase large chain (B7HLM0; by sequence model)
- Bacillus cereus (strain AH820): carB, Carbamoyl phosphate synthase large chain (B7JJX3; by sequence model)
- Bacillus cereus (strain ATCC 10987 / NRS 248): carA, Carbamoyl phosphate synthase small chain (Q732I2; by sequence model); carB, Carbamoyl phosphate synthase large chain (Q732I3; by sequence model)
- Bacillus cereus (strain ATCC 14579 / DSM 31 / CCUG 7414 / JCM 2152 / NBRC 15305 / NCIMB 9373 / NCTC 2599 / NRRL B-3711): carA, Carbamoyl phosphate synthase small chain (Q819S2; by sequence model); carB, Carbamoyl phosphate synthase large chain (Q819S3; by sequence model)
- Bacillus cereus (strain B4264): carB, Carbamoyl phosphate synthase large chain (B7H6M2; by sequence model)
- Bacillus cereus (strain G9842): carB, Carbamoyl phosphate synthase large chain (B7IUP6; by sequence model)
- Bacillus cereus (strain Q1): carB, Carbamoyl phosphate synthase large chain (B9IVW3; by sequence model)
- Bacillus cereus (strain ZK / E33L): carA, Carbamoyl phosphate synthase small chain (Q636D9; by sequence model); carB, Carbamoyl phosphate synthase large chain (Q636E0; by sequence model)
- Bacillus cytotoxicus (strain DSM 22905 / CIP 110041 / 391-98 / NVH 391-98): carB, Carbamoyl phosphate synthase large chain (A7GRL1; by sequence model)
- Bacillus mycoides (strain KBAB4) (Bacillus weihenstephanensis): carB, Carbamoyl phosphate synthase large chain (A9VTC6; by sequence model)
- Bacillus subtilis (strain 168): carB, Carbamoyl phosphate synthase arginine-specific large chain (P18185; by sequence model); pyrAA, Carbamoyl phosphate synthase pyrimidine-specific small chain (P25993; by sequence model); pyrAB, Carbamoyl phosphate synthase pyrimidine-specific large chain (P25994; by sequence model); carA, Carbamoyl phosphate synthase arginine-specific small chain (P36838; by sequence model)
- Bacillus thuringiensis (strain Al Hakam): carB, Carbamoyl phosphate synthase large chain (A0RHQ8; by sequence model)
- Bacillus thuringiensis subsp. konkukian (strain 97-27): carA, Carbamoyl phosphate synthase small chain (Q6HES7; by sequence model); carB, Carbamoyl phosphate synthase large chain (Q6HES8; by sequence model)
- Bartonella bacilliformis (strain ATCC 35685 / KC583 / Herrer 020/F12,63): carA, Carbamoyl phosphate synthase small chain (A1UTE8; by sequence model)
- Bartonella henselae (strain ATCC 49882 / DSM 28221 / CCUG 30454 / Houston 1) (Rochalimaea henselae): carA, Carbamoyl phosphate synthase small chain (Q6G5M0; by sequence model)
- Bartonella quintana (strain Toulouse) (Rochalimaea quintana): carA, Carbamoyl phosphate synthase small chain (Q6FZ66; by sequence model)
- Bartonella tribocorum (strain DSM 28219 / CCUG 45778 / CIP 105476 / IBS 506): carA, Carbamoyl phosphate synthase small chain (A9IWF8; by sequence model)
- Beutenbergia cavernae (strain ATCC BAA-8 / DSM 12333 / CCUG 43141 / JCM 11478 / NBRC 16432 / NCIMB 13614 / HKI 0122): carB, Carbamoyl phosphate synthase large chain (C5C687; by sequence model)
- Bifidobacterium adolescentis (strain ATCC 15703 / DSM 20083 / NCTC 11814 / E194a): carB, Carbamoyl phosphate synthase large chain (A1A0T4; by sequence model)
- Bifidobacterium animalis subsp. lactis (strain AD011): carB, Carbamoyl phosphate synthase large chain (B8DTW3; by sequence model)
- Bifidobacterium longum (strain DJO10A): carA, Carbamoyl phosphate synthase small chain (B3DQ31; by sequence model); carB, Carbamoyl phosphate synthase large chain (B3DQ32; by sequence model)
- Bifidobacterium longum (strain NCC 2705): carB, Carbamoyl phosphate synthase large chain (Q8G815; by sequence model); carA, Carbamoyl phosphate synthase small chain (Q8G816; by sequence model)
- Bifidobacterium longum subsp. infantis (strain ATCC 15697 / DSM 20088 / JCM 1222 / NCTC 11817 / S12): carA, Carbamoyl phosphate synthase small chain (B7GPW1; by sequence model); carB, Carbamoyl phosphate synthase large chain (B7GPW2; by sequence model)
- Bradyrhizobium diazoefficiens (strain JCM 10833 / BCRC 13528 / IAM 13628 / NBRC 14792 / USDA 110): carA, Carbamoyl phosphate synthase small chain (Q89DR8; by sequence model)
- Brucella abortus (strain 2308): carA, Carbamoyl phosphate synthase small chain (Q2YM22; by sequence model)
- Brucella abortus (strain S19): carA, Carbamoyl phosphate synthase small chain (B2S6U9; by sequence model)
- Brucella abortus biovar 1 (strain 9-941): carA, Carbamoyl phosphate synthase small chain (Q57C28; by sequence model)
- Brucella anthropi (strain ATCC 49188 / DSM 6882 / CCUG 24695 / JCM 21032 / LMG 3331 / NBRC 15819 / NCTC 12168 / Alc 37) (Ochrobactrum anthropi): carA, Carbamoyl phosphate synthase small chain (A6WZJ5; by sequence model)
- Brucella canis (strain ATCC 23365 / NCTC 10854 / RM-666): carA, Carbamoyl phosphate synthase small chain (A9M6F1; by sequence model)
- Brucella melitensis biotype 1 (strain ATCC 23456 / CCUG 17765 / NCTC 10094 / 16M): carA, Carbamoyl phosphate synthase small chain (Q8YIB8; by sequence model); carB, Carbamoyl phosphate synthase large chain (Q8YIC2; by sequence model)
- Brucella melitensis biotype 2 (strain ATCC 23457): carA, Carbamoyl phosphate synthase small chain (C0REC2; by sequence model)
- Brucella ovis (strain ATCC 25840 / 63/290 / NCTC 10512): carA, Carbamoyl phosphate synthase small chain (A5VRM1; by sequence model)
- Brucella suis (strain ATCC 23445 / NCTC 10510): carA, Carbamoyl phosphate synthase small chain (B0CHS0; by sequence model)
- Brucella suis biovar 1 (strain 1330): carB, Carbamoyl phosphate synthase large chain (Q8FZJ3; by sequence model); carA, Carbamoyl phosphate synthase small chain (Q8FZJ8; by sequence model)
- Buchnera aphidicola subsp. Acyrthosiphon pisum (strain APS) (Acyrthosiphon pisum symbiotic bacterium): carB, Carbamoyl phosphate synthase large chain (P57244; by sequence model); carA, Carbamoyl phosphate synthase small chain (P57245; by sequence model)
- Buchnera aphidicola subsp. Baizongia pistaciae (strain Bp): carB, Carbamoyl phosphate synthase large chain (P59448; by sequence model); carA, Carbamoyl phosphate synthase small chain (P59576; by sequence model)
- Buchnera aphidicola subsp. Schizaphis graminum (strain Sg): carA, Carbamoyl phosphate synthase small chain (Q8K9Z6; by sequence model); carB, Carbamoyl phosphate synthase large chain (Q8K9Z7; by sequence model)
- Caenorhabditis elegans: pyr-1, Multifunctional protein pyr-1 (Q18990; by similarity)
- Caldanaerobacter subterraneus subsp. tengcongensis (strain DSM 15242 / JCM 11007 / NBRC 100824 / MB4) (Thermoanaerobacter tengcongensis): carB, Carbamoyl phosphate synthase large chain (Q8RBK0; by sequence model); carA, Carbamoyl phosphate synthase small chain (Q8RBK1; by sequence model)
- Campylobacter jejuni subsp. jejuni serotype O:2 (strain ATCC 700819 / NCTC 11168): carB, Carbamoyl phosphate synthase large chain (Q9PIL7; by sequence model); carA, Carbamoyl phosphate synthase small chain (Q9PMG8; by sequence model)
- Candida albicans (strain SC5314 / ATCC MYA-2876) (Yeast): CPA1, Carbamoyl phosphate synthase arginine-specific small chain (Q5AML6; by similarity)
- Candida glabrata (strain ATCC 2001 / BCRC 20586 / JCM 3761 / NBRC 0622 / NRRL Y-65 / CBS 138) (Yeast) (Nakaseomyces glabratus): CPA1, Carbamoyl phosphate synthase arginine-specific small chain (Q6FQ30; by similarity)
- Caulobacter vibrioides (strain ATCC 19089 / CIP 103742 / CB 15) (Caulobacter crescentus): carB, Carbamoyl phosphate synthase large chain (Q9A4D6; by sequence model); carA, Carbamoyl phosphate synthase small chain (Q9A4J7; by sequence model)
- Chaetomium globosum (strain ATCC 6205 / CBS 148.51 / DSM 1962 / NBRC 6347 / NRRL 1970) (Soil fungus): CPA1, Carbamoyl phosphate synthase arginine-specific small chain (Q2H132; by similarity)
- Chlorobaculum tepidum (strain ATCC 49652 / DSM 12025 / NBRC 103806 / TLS) (Chlorobium tepidum): carA, Carbamoyl phosphate synthase small chain (Q8KGA2; by sequence model)
- Clavibacter michiganensis subsp. michiganensis (strain NCPPB 382): carB, Carbamoyl phosphate synthase large chain (A5CRX5; by sequence model)
- Clavibacter sepedonicus (Clavibacter michiganensis subsp. sepedonicus): carB, Carbamoyl phosphate synthase large chain (B0REV9; by sequence model)
- Clostridium acetobutylicum (strain ATCC 824 / DSM 792 / JCM 1419 / IAM 19013 / LMG 5710 / NBRC 13948 / NRRL B-527 / VKM B-1787 / 2291 / W): carA, Carbamoyl phosphate synthase small chain (Q97FT2; by sequence model); carB, Carbamoyl phosphate synthase large chain (Q97FT3; by sequence model)
- Clostridium beijerinckii (strain ATCC 51743 / NCIMB 8052) (Clostridium acetobutylicum): carB, Carbamoyl phosphate synthase large chain (A6LPD9; by sequence model)
- Clostridium botulinum (strain Alaska E43 / Type E3): carB, Carbamoyl phosphate synthase large chain (B2UX86; by sequence model)
- Clostridium botulinum (strain Eklund 17B / Type B): carB, Carbamoyl phosphate synthase large chain (B2THH3; by sequence model)
- Clostridium botulinum (strain Kyoto / Type A2): carB, Carbamoyl phosphate synthase large chain (C1FNY3; by sequence model)
- Clostridium botulinum (strain Langeland / NCTC 10281 / Type F): carB, Carbamoyl phosphate synthase large chain (A7GE89; by sequence model)
- Clostridium botulinum (strain Loch Maree / Type A3): carB, Carbamoyl phosphate synthase large chain (B1KT07; by sequence model)
- Clostridium perfringens (strain 13 / Type A): carA, Carbamoyl phosphate synthase small chain (Q8XHB2; by sequence model); carB, Carbamoyl phosphate synthase large chain (Q8XHB3; by sequence model)
- Clostridium perfringens (strain ATCC 13124 / DSM 756 / JCM 1290 / NCIMB 6125 / NCTC 8237 / Type A): carB, Carbamoyl phosphate synthase large chain (Q0TM79; by sequence model)
- Clostridium perfringens (strain SM101 / Type A): carB, Carbamoyl phosphate synthase large chain (Q0SPY4; by sequence model)
- Coccidioides immitis (strain RS) (Valley fever fungus): CPA1, Carbamoyl phosphate synthase arginine-specific small chain (Q1DUF5; by similarity)
- Corynebacterium diphtheriae (strain ATCC 700971 / NCTC 13129 / Biotype gravis): carA, Carbamoyl phosphate synthase small chain (Q6NH15; by sequence model)
- Corynebacterium efficiens (strain DSM 44549 / YS-314 / AJ 12310 / JCM 11189 / NBRC 100395): carA, Carbamoyl phosphate synthase small chain (Q8FT41; by sequence model); carB, Carbamoyl phosphate synthase large chain (Q8FT42; by sequence model)
- Corynebacterium glutamicum (strain ATCC 13032 / DSM 20300 / JCM 1318 / BCRC 11384 / CCUG 27702 / LMG 3730 / NBRC 12168 / NCIMB 10025 / NRRL B-2784 / 534): carA, Carbamoyl phosphate synthase small chain (P58893; by sequence model); carB, Carbamoyl phosphate synthase large chain (P58939; by sequence model)
- Cutaneotrichosporon cutaneum (Yeast) (Trichosporon cutaneum): argA, Carbamoyl phosphate synthase arginine-specific large chain (P46056; by similarity)
- Cutibacterium acnes (strain DSM 16379 / KPA171202) (Propionibacterium acnes): carB, Carbamoyl phosphate synthase large chain (Q6A914; by sequence model)
- Cyanidium caldarium (Red alga): carA, Carbamoyl phosphate synthase small chain (O19886; by sequence model)
- Debaryomyces hansenii (strain ATCC 36239 / CBS 767 / BCRC 21394 / JCM 1990 / NBRC 0083 / IGC 2968) (Yeast) (Torulaspora hansenii): CPA1, Carbamoyl phosphate synthase arginine-specific small chain (Q6BJG4; by similarity)
- Deinococcus deserti (strain DSM 17065 / CIP 109153 / LMG 22923 / VCD115): carB, Carbamoyl phosphate synthase large chain (C1CXR4; by sequence model)
- Deinococcus geothermalis (strain DSM 11300 / CIP 105573 / AG-3a): carB, Carbamoyl phosphate synthase large chain (Q1IWM0; by sequence model); carA, Carbamoyl phosphate synthase small chain (Q1IWN0; by sequence model)
- Deinococcus radiodurans (strain ATCC 13939 / DSM 20539 / JCM 16871 / CCUG 27074 / LMG 4051 / NBRC 15346 / NCIMB 9279 / VKM B-1422 / R1): carA, Carbamoyl phosphate synthase small chain (Q9RWI4; by sequence model); carB, Carbamoyl phosphate synthase large chain (Q9RWK0; by sequence model)
- Desulforudis audaxviator (strain MP104C): carB, Carbamoyl phosphate synthase large chain (B1I4M8; by sequence model)
- Desulfovibrio desulfuricans (strain ATCC 27774 / DSM 6949 / MB): carA, Carbamoyl phosphate synthase small chain (B8IZS6; by sequence model)
- Dictyostelium discoideum (Social amoeba): pyr1-3, Multifunctional protein pyr1-3 (P20054; by similarity)
- Enterococcus faecalis (strain ATCC 700802 / V583): carB, Carbamoyl phosphate synthase large chain (Q834E2; by sequence model)
- Eremothecium gossypii (strain ATCC 10895 / CBS 109.51 / FGSC 9923 / NRRL Y-1056) (Yeast) (Ashbya gossypii): CPA1, Carbamoyl phosphate synthase arginine-specific small chain (Q752N9; by similarity); CPA2, Carbamoyl phosphate synthase arginine-specific large chain (Q75D66; by similarity)
- Escherichia coli O157:H7: carA, Carbamoyl phosphate synthase small chain (P0A6F2; by sequence model); carB, Carbamoyl phosphate synthase large chain (P63737; by sequence model)
- Escherichia coli O6:H1 (strain CFT073 / ATCC 700928 / UPEC): carB, Carbamoyl phosphate synthase large chain (Q8FLB0; by sequence model); carA, Carbamoyl phosphate synthase small chain (Q8FLB1; by sequence model)
- Exiguobacterium artemiae (strain DSM 17290 / CCUG 55495 / CIP 109462 / JCM 13490 / 255-15) (Exiguobacterium sibiricum): carB, Carbamoyl phosphate synthase large chain (B1YIR9; by sequence model)
- Exiguobacterium sp. (strain ATCC BAA-1283 / AT1b): carB, Carbamoyl phosphate synthase large chain (C4L5W3; by sequence model)
- Fusobacterium nucleatum subsp. nucleatum (strain ATCC 25586 / DSM 15643 / BCRC 10681 / CIP 101130 / JCM 8532 / KCTC 2640 / LMG 13131 / VPI 4355): carB, Carbamoyl phosphate synthase large chain (Q8RG86; by sequence model); carA, Carbamoyl phosphate synthase small chain (Q8RG87; by sequence model)
- Gemmatimonas aurantiaca (strain DSM 14586 / JCM 11422 / NBRC 100505 / T-27): carB, Carbamoyl phosphate synthase large chain (C1A4I5; by sequence model)
- Gracilaria tenuistipitata var. liui (Red alga): carA, Carbamoyl phosphate synthase small chain (Q6B940; by sequence model)
- Haemophilus ducreyi (strain 35000HP / ATCC 700724): carA, Carbamoyl phosphate synthase small chain (Q7VP66; by sequence model); carB, Carbamoyl phosphate synthase large chain (Q7VP67; by sequence model)
- Halalkalibacterium halodurans (strain ATCC BAA-125 / DSM 18197 / FERM 7344 / JCM 9153 / C-125) (Bacillus halodurans): carA, Carbamoyl phosphate synthase arginine-specific small chain (Q9K8V6; by sequence model); carB, Carbamoyl phosphate synthase arginine-specific large chain (Q9K8V7; by sequence model); pyrAA, Carbamoyl phosphate synthase pyrimidine-specific small chain (Q9K9V8; by sequence model); pyrAB, Carbamoyl phosphate synthase pyrimidine-specific large chain (Q9K9V9; by sequence model)
- Halobacterium salinarum (strain ATCC 29341 / DSM 671 / R1): carA, Carbamoyl phosphate synthase small chain (B0R6F1; by sequence model)
- Halobacterium salinarum (strain ATCC 700922 / JCM 11081 / NRC-1) (Halobacterium halobium): carA, Carbamoyl phosphate synthase small chain (Q9HP42; by sequence model); carB, Carbamoyl phosphate synthase large chain (Q9HP43; by sequence model)
- Halomonas eurihalina: carB, Carbamoyl phosphate synthase large chain (Q8RSS3; by sequence model); carA, Carbamoyl phosphate synthase small chain (Q8RSS4; by sequence model)
- Halothermothrix orenii (strain H 168 / OCM 544 / DSM 9562): carB, Carbamoyl phosphate synthase large chain (B8D1H3; by sequence model)
- Helicobacter acinonychis (strain Sheeba): carA, Carbamoyl phosphate synthase small chain (Q17VI1; by sequence model)
- Helicobacter hepaticus (strain ATCC 51449 / 3B1): carA, Carbamoyl phosphate synthase small chain (Q7VHS5; by sequence model)
- Helicobacter pylori (strain ATCC 700392 / 26695) (Campylobacter pylori): carB, Carbamoyl phosphate synthase large chain (O25577; by sequence model); carA, Carbamoyl phosphate synthase small chain (O25835; by sequence model)
- Helicobacter pylori (strain J99 / ATCC 700824) (Campylobacter pylori J99): carA, Carbamoyl phosphate synthase small chain (Q9ZJY9; by sequence model); carB, Carbamoyl phosphate synthase large chain (Q9ZKT2; by sequence model)
- Hyperthermus butylicus (strain DSM 5456 / JCM 9403 / PLM1-5): carB, Carbamoyl phosphate synthase large chain (A2BJL3; by sequence model)
- Hyphomonas neptunium (strain ATCC 15444): carA, Carbamoyl phosphate synthase small chain (Q0BY73; by sequence model)
- Kineococcus radiotolerans (strain ATCC BAA-149 / DSM 14245 / SRS30216): carB, Carbamoyl phosphate synthase large chain (A6WCC6; by sequence model)
- Kluyveromyces lactis (strain ATCC 8585 / CBS 2359 / DSM 70799 / NBRC 1267 / NRRL Y-1140 / WM37) (Yeast) (Candida sphaerica): CPA1, Carbamoyl phosphate synthase arginine-specific small chain (Q6CIQ1; by similarity)
- Kocuria rhizophila (strain ATCC 9341 / DSM 348 / NBRC 103217 / DC2201): carB, Carbamoyl phosphate synthase large chain (B2GI87; by sequence model)
- Koribacter versatilis (strain Ellin345): carB, Carbamoyl phosphate synthase large chain (Q1IPK2; by sequence model)
- Lachnoclostridium phytofermentans (strain ATCC 700394 / DSM 18823 / ISDg) (Clostridium phytofermentans): carB, Carbamoyl phosphate synthase large chain (A9KI94; by sequence model)
- Lacticaseibacillus casei (strain BL23) (Lactobacillus casei): carB, Carbamoyl phosphate synthase large chain (B3WEF5; by sequence model)
- Lacticaseibacillus paracasei (strain ATCC 334 / BCRC 17002 / CCUG 31169 / CIP 107868 / KCTC 3260 / NRRL B-441) (Lactobacillus paracasei): carB, Carbamoyl phosphate synthase large chain (Q038Z2; by sequence model)
- Lactiplantibacillus plantarum (strain ATCC BAA-793 / NCIMB 8826 / WCFS1) (Lactobacillus plantarum): carA, Carbamoyl phosphate synthase arginine-specific small chain (O08317; by sequence model); pyrAA, Carbamoyl phosphate synthase pyrimidine-specific small chain (P77885; by sequence model); pyrAB, Carbamoyl phosphate synthase pyrimidine-specific large chain (P77886; by sequence model); carB1, Carbamoyl phosphate synthase arginine-specific large chain (Q9RLS9; by sequence model)
- Lactobacillus acidophilus (strain ATCC 700396 / NCK56 / N2 / NCFM): carB, Carbamoyl phosphate synthase large chain (Q5FJC0; by sequence model)
- Lactobacillus delbrueckii subsp. bulgaricus (strain ATCC BAA-365 / Lb-18): carB, Carbamoyl phosphate synthase large chain (Q047M8; by sequence model)
- Lactobacillus helveticus (strain DPC 4571): carB, Carbamoyl phosphate synthase large chain (A8YVZ3; by sequence model)
- Lactobacillus johnsonii (strain CNCM I-12250 / La1 / NCC 533): carB, Carbamoyl phosphate synthase large chain (Q74J34; by sequence model)
- Lactococcus lactis subsp. cremoris (strain MG1363): carB, Carbamoyl phosphate synthase large chain (O32771; by sequence model); carA, Carbamoyl phosphate synthase small chain (Q9L4N5; by sequence model)
- Lactococcus lactis subsp. cremoris (strain SK11): carB, Carbamoyl phosphate synthase large chain (Q02YG5; by sequence model)
- Lactococcus lactis subsp. lactis (strain IL1403) (Streptococcus lactis): carA, Carbamoyl phosphate synthase small chain (Q9CF80; by sequence model); carB, Carbamoyl phosphate synthase large chain (Q9CFV2; by sequence model)
- Latilactobacillus sakei subsp. sakei (strain 23K) (Lactobacillus sakei subsp. sakei): carB, Carbamoyl phosphate synthase large chain (Q38X24; by sequence model)
- Lawsonia intracellularis (strain PHE/MN1-00): carA, Carbamoyl phosphate synthase small chain (Q1MPN3; by sequence model)
- Leptospira borgpetersenii serovar Hardjo-bovis (strain JB197): carA, Carbamoyl phosphate synthase small chain (Q04R57; by sequence model)
- Leptospira borgpetersenii serovar Hardjo-bovis (strain L550): carA, Carbamoyl phosphate synthase small chain (Q04ZG6; by sequence model)
- Leptospira interrogans serogroup Icterohaemorrhagiae serovar Lai (strain 56601): carA, Carbamoyl phosphate synthase small chain (Q8F6R2; by sequence model); carB, Carbamoyl phosphate synthase large chain (Q8F832; by sequence model)
- Leptospira interrogans serogroup Icterohaemorrhagiae serovar copenhageni (strain Fiocruz L1-130): carB, Carbamoyl phosphate synthase large chain (Q72NF1; by sequence model); carA, Carbamoyl phosphate synthase small chain (Q72PK5; by sequence model)
- Leuconostoc citreum (strain KM20): carB, Carbamoyl phosphate synthase large chain (B1MZ74; by sequence model)
- Leuconostoc mesenteroides subsp. mesenteroides (strain ATCC 8293 / DSM 20343 / BCRC 11652 / CCM 1803 / JCM 6124 / NCDO 523 / NBRC 100496 / NCIMB 8023 / NCTC 12954 / NRRL B-1118 / 37Y): carB, Carbamoyl phosphate synthase large chain (Q03WW7; by sequence model)
- Ligilactobacillus salivarius (strain UCC118) (Lactobacillus salivarius): carB, Carbamoyl phosphate synthase large chain (Q1WVA9; by sequence model)
- Limosilactobacillus fermentum (strain NBRC 3956 / LMG 18251) (Lactobacillus fermentum): carB, Carbamoyl phosphate synthase large chain (B2GD06; by sequence model)
- Limosilactobacillus reuteri (strain DSM 20016) (Lactobacillus reuteri): carB, Carbamoyl phosphate synthase large chain (A5VHN6; by sequence model)
- Limosilactobacillus reuteri subsp. reuteri (strain JCM 1112) (Lactobacillus reuteri): carB, Carbamoyl phosphate synthase large chain (B2G564; by sequence model)
- Listeria innocua serovar 6a (strain ATCC BAA-680 / CLIP 11262): carA, Carbamoyl phosphate synthase small chain (Q92AH2; by sequence model); carB, Carbamoyl phosphate synthase large chain (Q92AH3; by sequence model)
- Listeria monocytogenes serotype 4a (strain HCC23): carB, Carbamoyl phosphate synthase large chain (B8DDR7; by sequence model)
- Listeria monocytogenes serotype 4b (strain CLIP80459): carB, Carbamoyl phosphate synthase large chain (C1KWD4; by sequence model)
- Listeria monocytogenes serotype 4b (strain F2365): carA, Carbamoyl phosphate synthase small chain (Q71YI0; by sequence model); carB, Carbamoyl phosphate synthase large chain (Q71YI1; by sequence model)
- Listeria monocytogenes serovar 1/2a (strain ATCC BAA-679 / EGD-e): carA, Carbamoyl phosphate synthase small chain (Q8Y664; by sequence model); carB, Carbamoyl phosphate synthase large chain (Q8Y665; by sequence model)
- Listeria welshimeri serovar 6b (strain ATCC 35897 / DSM 20650 / CCUG 15529 / CIP 8149 / NCTC 11857 / SLCC 5334 / V8): carB, Carbamoyl phosphate synthase large chain (A0AJU0; by sequence model)
- Lysinibacillus sphaericus (strain C3-41): carB, Carbamoyl phosphate synthase large chain (B1HQC1; by sequence model)
- Macrococcoides caseolyticum (strain JCSC5402) (Macrococcus caseolyticus): carB, Carbamoyl phosphate synthase large chain (B9EB69; by sequence model)
- Maricaulis maris (strain MCS10) (Caulobacter maris): carA, Carbamoyl phosphate synthase small chain (Q0AMR3; by sequence model)
- Maridesulfovibrio salexigens (strain ATCC 14822 / DSM 2638 / NCIMB 8403 / VKM B-1763) (Desulfovibrio salexigens): carA, Carbamoyl phosphate synthase small chain (C6C0A9; by sequence model)
- Mesorhizobium japonicum (strain LMG 29417 / CECT 9101 / MAFF 303099) (Mesorhizobium loti (strain MAFF 303099)): carB, Carbamoyl phosphate synthase large chain (Q98I87; by sequence model); carA, Carbamoyl phosphate synthase small chain (Q98IA7; by sequence model)
- Metallosphaera sedula (strain ATCC 51363 / DSM 5348 / JCM 9185 / NBRC 15509 / TH2): carA, Carbamoyl phosphate synthase small chain (A4YI77; by sequence model)
- Methanobrevibacter smithii (strain ATCC 35061 / DSM 861 / OCM 144 / PS): carB, Carbamoyl phosphate synthase large chain (A5UKG5; by sequence model)
- Methanocaldococcus jannaschii (strain ATCC 43067 / DSM 2661 / JAL-1 / JCM 10045 / NBRC 100440) (Methanococcus jannaschii): carA, Carbamoyl phosphate synthase small chain (Q58425; by sequence model); carB1, Carbamoyl phosphate synthase large chain, N-terminal section (Q58773; by similarity); carB2, Carbamoyl phosphate synthase large chain, C-terminal section (Q58776; by similarity)
- Methanococcus maripaludis (strain C5 / ATCC BAA-1333): carA, Carbamoyl phosphate synthase small chain (A4G0Y3; by sequence model)
- Methanococcus maripaludis (strain C6 / ATCC BAA-1332): carA, Carbamoyl phosphate synthase small chain (A9A972; by sequence model)
